Antilymphocyte Serum
Homo sapiens, Comparative Toxicogenomics Database, MeSH D000961

Effects on cell and tissue processes:
- Antilymphocyte Serum results in increased apoptotic process, in B-Lymphocytes (PMID 15940039)
- Antilymphocyte Serum results in increased apoptotic process, in Bone Marrow, Plasma Cells (PMID 15940039)
